MNXR182100: phosphatidylserine decarboxylase

Reaction: CO2 + 18:0-18:3-PE = PS(18:0/18:3(9Z,12Z,15Z))
Mass and charge balanced.
Compounds:
- CO2 (MNXM13; chebi:16526), CO2, charge 0, SMILES O=C=O
- 18:0-18:3-PE (MNXM32541; chebi:191314), C41H76NO8P, charge 0, SMILES CC/C=C\C/C=C\C/C=C\CCCCCCCC(=O)O[C@H](COC(=O)CCCCCCCCCCCCCCCCC)COP(=O)([O-])OCC[NH3+]
- PS(18:0/18:3(9Z,12Z,15Z)) (MNXM78772; chebi:90017), C42H76NO10P, charge 0, SMILES CC/C=C\C/C=C\C/C=C\CCCCCCCC(=O)O[C@H](COC(=O)CCCCCCCCCCCCCCCCC)COP(=O)(O)OC[C@H](N)C(=O)O
EC numbers: 4.1.1.65 (phosphatidylserine decarboxylase)

The same reaction in each source database:
- ModelSEED rxn36966 (phosphatidylserine decarboxylase; PHOSPHASERDECARB-RXN.c.metaexp.CPD-8292_CPD-8339; PS decarboxylase; phosphatidyl-L-serine carboxy-lyase; phosphatidyl-L-serine carboxy-lyase (phosphatidylethanolamine-forming)): H+ + 1-18:0-2-18:3-phosphatidylserine = CO2 + 1-18:0-2-18:3-phosphatidylethanolamine
- ModelSEED rxn36989 (phosphatidylserine decarboxylase; PHOSPHASERDECARB-RXN.m.metaexp.CPD-8292_CPD-8339; PS decarboxylase; phosphatidyl-L-serine carboxy-lyase; phosphatidyl-L-serine carboxy-lyase (phosphatidylethanolamine-forming)): H+ + 1-18:0-2-18:3-phosphatidylserine = CO2 + 1-18:0-2-18:3-phosphatidylethanolamine
